EC 3.1.22.1: deoxyribonuclease II

Reaction catalysed:
- Endonucleolytic cleavage to nucleoside 3'-phosphates and 3'-phosphooligonucleotide end-products
Other names: DNase II; lysosomal DNase II
Comments:
- Preference for double-stranded DNA.
- Similar enzymes: crab testis DNase, snail DNase, salmon testis DNase, liver acid DNase, human acid DNases of gastric mucosa and cervix.
- Formerly EC 3.1.4.6.
Class: Hydrolases (EC 3.-.-.-) > Acting on ester bonds (EC 3.1.-.-) > Endodeoxyribonucleases producing other than 5'-phosphomonoesters (EC 3.1.22.-)

Swiss-Prot proteins (10 in 7 organisms):
- Acanthaster planci (Crown-of-thorns starfish): Q75WF2
- Bos taurus (Bovine): DNASE2 (P56541)
- Caenorhabditis elegans: nuc-1 (Q17778)
- Homo sapiens (Human): DNASE2 (O00115), DNASE2B (Q8WZ79)
- Mus musculus (Mouse): Dnase2 (P56542), Dnase2b (Q9QY48)
- Rattus norvegicus (Rat): Dnase2 (Q9QZK8), Dnase2b (Q9QZK9)
- Sus scrofa (Pig): DNASE2 (O62855)
